neuregulin 4
KEGG ortholog K05458
Symbol: NRG4

[Pathways]
* ErbB signaling pathway (map04012)
* Amyotrophic lateral sclerosis (map05014)

[Functional classification]
* KEGG Orthology (KO) > Brite Hierarchies > Protein families: signaling and cellular processes > Cytokines and neuropeptides
* Cytokines and neuropeptides > Cytokines > Growth factors (RTK binding)

[Genes in model organisms]
* Homo sapiens (human): NRG4
* Mus musculus (house mouse): Nrg4
* Rattus norvegicus (rat): Nrg4

[References]
* Harari D et al. Neuregulin-4: a novel growth factor that acts through the ErbB-4 receptor tyrosine kinase. Oncogene 18:2681-9 (1999) doi:10.1038/sj.onc.1202631
* Falls DL. Neuregulins: functions, forms, and signaling strategies. Exp Cell Res 284:14-30 (2003) doi:10.1016/S0014-4827(02)00102-7
